PRSS12 (Homo sapiens): relations recorded in Comparative Toxicogenomics Database
This database curates links between chemicals and genes. Its gene-to-gene pairs are inferred by rule, often only because both genes are linked to the same chemical, so the cited papers may not show a direct effect.

PRSS12 has its expression controlled by INS [PMID 28628672]; NOG [PMID 27188386].
PRSS12 is affected by (+)-catechin [PMID 24763279]; 1,2-dichloroethane [PMID 37028497]; 17beta-estradiol [PMID 20823114]; 3-isobutyl-1-methyl-7H-xanthine [PMID 28628672]; 5-azacytidine [PMID 20823114]; Aflatoxin B2 alpha [PMID 30157460]; Arsenic [PMID 24525453]; Delta(9)-tetrahydrocannabinol [PMID 18163980]; N(alpha)-methyl-L-tryptophan [PMID 31054353]; Resveratrol [PMID 23557933]; aflatoxin B1 [PMID 27153756]; all-trans-retinoic acid [PMID 33167477]; aristolochic acid A [PMID 33212167]; benzo[a]pyrene [PMID 22316170, 22610609]; bis(2-ethylhexyl) phthalate [PMID 31163220]; bisphenol A [PMID 28628672]; bisphenol F [PMID 28628672]; bucladesine [PMID 20823114]; cisplatin [PMID 27594783]; copper(II) sulfate [PMID 19549813]; cyclosporin A [PMID 27989131]; dexamethasone [PMID 28628672]; dimethylarsinous acid [PMID 23487506]; dorsomorphin [PMID 27188386]; doxorubicin [PMID 29803840, 30031762].
PRSS12 is affected by entinostat [PMID 26272509, 27188386]; indometacin [PMID 28628672]; medroxyprogesterone acetate [PMID 20823114]; mercury dibromide [PMID 26272509, 27188386]; methylarsonous acid [PMID 23487506]; methylparaben [PMID 31745603]; nickel atom [PMID 24768652, 25583101]; panobinostat [PMID 26272509, 27188386]; phenylmercury acetate [PMID 26272509, 27188386]; phenytoin [PMID 14741686]; potassium chromate [PMID 22714537]; sarin [PMID 19522546]; silicon dioxide [PMID 25895662]; sodium arsenite [PMID 22714537, 37682722]; temozolomide [PMID 31758290]; trichostatin A [PMID 24935251, 26272509, 27188386]; valproic acid [PMID 23179753, 24383497, 24935251, 25192806, 25979313, 26272509 and 2 more].